A biochemical reaction

Equation
Gibberellin A1 + 2-Oxoglutarate + Oxygen <=> Gibberellin A8 + Succinate + CO2

Compounds
* Oxygen (C00007, O2)
* CO2 (C00011, CO2)
* 2-Oxoglutarate (C00026, C5H6O5)
* Succinate (C00042, C4H6O4)
* Gibberellin A1 (C00859, C19H24O6)
* Gibberellin A8 (C03579, C19H24O7)

Substrate-product pairs
* Gibberellin A1 / Gibberellin A8 (RC00661)

Pathways
* Diterpenoid biosynthesis (map00904)

Name of this reaction: (gibberellin-1),2-oxoglutarate:oxygen oxidoreductase (2beta-hydroxylating)
KEGG reaction R03008

Enzymes
* gibberellin 2beta-dioxygenase (EC 1.14.11.13)

Orthologs
* gibberellin 2beta-dioxygenase (GA2ox, K04125): Arabidopsis GA2OX6, GA2OX2, GA2OX4, GA2OX7, ATGA2OX1, ATGA2OX3, AT3G47190, GA2OX8, AT5G58660

Cross-references
* RHEA: 15008
